dTDP-3-amino-4-dehydro-2,3,6-trideoxy-beta-L-glucose (cpd31805) in ModelSEED biochemistry

formula C16H24N3O13P2, charge -1, mass 528.325; SMILES Cc1cn([C@H]2C[C@H](O)[C@@H](COP(=O)([O-])OP(=O)([O-])O[C@@H]3C[C@H]([NH3+])C(=O)[C@H](C)O3)O2)c(=O)[nH]c1=O; InChIKey IVWGOICUSBJICO-DVWMECQTSA-M

MetaCyc CPD-19289

Formed in:
- NADP + dTDP-beta-L-daunosamine <=> NADPH + H+ + dTDP-3-amino-4-dehydro-2,3,6-trideoxy-beta-L-glucose (rxn47610)
Consumed in:
- 2-Oxoglutarate + dTDP-3-amino-4-dehydro-2,3,6-trideoxy-beta-L-glucose <=> L-Glutamate + dTDP-3,4-dioxo-2,6-dideoxy-L-glucose (rxn46489)